A KEGG ortholog group

Pathways:
HIF-1 signaling pathway (map04066)
Pathways in cancer (map05200)
Renal cell carcinoma (map05211)

Diseases:
Congenital polycythemia (H00236)

Functional classification:
Enzymes > 1. Oxidoreductases > 1.14  Acting on paired donors, with incorporation or reduction of molecular oxygen > 1.14.11  With 2-oxoglutarate as one donor, and incorporation of one atom of oxygen into each donor > 1.14.11.29  hypoxia-inducible factor-proline dioxygenase

Name of this ortholog: hypoxia-inducible factor prolyl hydroxylase
KEGG ortholog K09592
Symbol: EGLN, HPH
EC: 1.14.11.29

Genes in model organisms:
Homo sapiens (human): EGLN2, EGLN3, EGLN1
Mus musculus (house mouse): Egln1, Egln2, Egln3
Drosophila melanogaster (fruit fly): Hph
Caenorhabditis elegans (nematode): egl-9
Rattus norvegicus (rat): Egln2, Egln1, Egln3
Danio rerio (zebrafish): egln1a, egln3, egln1b, egln2

References:
Jaakkola P et al. Targeting of HIF-alpha to the von Hippel-Lindau ubiquitylation complex by O2-regulated prolyl hydroxylation. Science 292:468-72 (2001) doi:10.1126/science.1059796
